An enzyme

[Reaction]
ATP + L-isoleucine + acetoacetyl-CoA = AMP + diphosphate + tenuazonic acid + CoA

[Reactions in KEGG]
ATP + L-Isoleucine + Acetoacetyl-CoA <=> AMP + Diphosphate + Tenuazonic acid + CoA (R11723)

[Substrates]
ATP; L-isoleucine; acetoacetyl-CoA

[Products]
AMP; diphosphate; tenuazonic acid; CoA

This enzyme is tenuazonic acid synthetase.
EC 6.3.2.50
Class: Ligases > Forming carbon-nitrogen bonds > Acid-D-amino-acid ligases (peptide synthases)
Systematic name: L-isoleucine:acetoacetyl-CoA ligase (tenuazonic acid-forming)
Also called: TAS1 (gene name)

[Comment]
This fungal enzyme, isolated from Magnaporthe oryzae, is an non-ribosomal peptide synthetase (NRPS)-polyketide synthase (PKS) hybrid protein that consists of condensation (C), adenylation (A) and peptidyl-carrier protein (PCP) domains in the NRPS portion and a ketosynthase (KS) domain in the PKS portion. ATP is required for activation of isoleucine, which is then condensed with acetoacetyl-CoA. Cyclization and release from the enzyme are catalysed by the KS domain.

[Orthologs]
tenuazonic acid synthetase (TAS1, K22581)

[History]
EC 6.3.2.50 created 2017

[References]
Yun CS et al. Biosynthesis of the mycotoxin tenuazonic acid by a fungal NRPS-PKS hybrid enzyme. Nat Commun 6:8758 (2015) PMID:26503170
